Pathway figure: Metabolic control of BRISC-SHMT2 assembly regulates immune signaling
Paper: Metabolic control of BRISC-SHMT2 assembly regulates immune signaling. Miriam Walden, et al. Nature. ;570(7760):194-199. PMC6914362, F10
Text mining of the figure suggests these Homo sapiens genes: IFNAR1, IFNAR2, SHMT2

Caption: K63-linked poly-ubiquitylated interferon receptors (IFNAR1/2) are internalized and degraded via the lysosomal degradation pathway. The BRISC-SHMT2 complex is required for IFNAR1/2 deubiquitylation and receptor stabilization at the membrane. BRISC deubiquitylation of IFNAR1/2 receptors proceeds after SHMT2 displacement leading to sustained interferon signaling.SHMT2 dimer-tetramer transition is regulated by pyridoxal-5’-phosphate (PLP) binding. Only an inactive SHMT2 dimer can interact with BRISC, whereas the active SHMT2 tetramer will sterically clash with BRCC36-Abraxas2 superdimer. Modulation of SHMT2 dimer-tetramer transition by PLP analogues or other binders could represent new ways to inhibit BRISC recruitment to IFNAR1/2 and reduction of interferon signaling.
